Regulon: ThiR regulon
Species: Halobacterium sp. NRC-1
Database: RegPrecise 3
Biological process: Thiamine transport; Thiamine biosynthesis
Effector: Thiamine phosphate
Regulator family: [Other]
Regulator locus tag: VNG0247C
Regulog: ThiR - Halobacteriales
Regulator type: Transcription factor
Regulation mode: repressor
Size: 3 genes in 2 operons
Method: comparative genomics reconstruction; positions are relative to the first gene's start codon

Regulated operons:
- thi4-thiDN. Sites: TAATTATCTAGTTGTAC at -28 (score 4.2); GTACCATGTAGTGGTAT at -15 (score 4.6). Genes: thi4 (VNG2604Gm): Thiazole biosynthetic enzyme Thi4; thiDN (VNG2606G): Phosphomethylpyrimidine kinase (EC 2.7.4.7) / Thiamin-phosphate synthase ThiN (EC 2.5.1.3).
- thiC. Sites: TTATTATCTAGTGGTAT at -30 (score 4.8); GTATCACTAAGTAATTG at -17 (score 4.5). Genes: thiC (VNG0715G): Thiamin biosynthesis protein ThiC.
